MNXR199357: O-antigen ligase

Reaction: enterobacterial common antigen (MNXM1134118) + lipid A-core oligosaccharide (E. coli K-12 core type) (MNXM1372373) = di-trans,octa-cis-undecaprenyl diphosphate (MNXM1364683) + enterobacterial common antigen-core oligosaccharide-lipid A (E. coli K-12 core type) (MNXM31481)
Not balanced or not checked.
Compounds:
- enterobacterial common antigen (MNXM1134118; metacycM:CPD-24126), C127H197N9O52P2*, charge -5, SMILES [*]O[C@@H]1[C@@H](O)[C@@H](O[C@H]2[C@H](O)[C@H](NC(C)=O)[C@H](O[C@H]3[C@H](O)[C@@H](NC(C)=O)[C@@H](O[C@@H]4[C@@H](O)[C@@H](O[C@H]5[C@H](O)[C@H](NC(C)=O)[C@H](O[C@H]6[C@H](O)[C@@H](NC(C)=O)[C@@H](O[C@@H]7[C@@H](O)[C@@H](O[C@H]8[C@H](O)[C@H](NC(C)=O)[C@H](O[C@H]9[C@H](O)[C@@H](NC(C)=O)[C@@H](OP(=O)([O-])OP(=O)([O-])OC/C=C(/C)CC/C=C(/C)CC/C=C(/C)CC/C=C(/C)CC/C=C(/C)CC/C=C(/C)CC/C=C(/C)CC/C=C(/C)CC/C=C(\C)CC/C=C(\C)CCC=C(C)C)O[C@@H]9CO)O[C@@H]8C(=O)[O-])O[C@H](C)[C@@H]7NC(C)=O)O[C@@H]6CO)O[C@@H]5C(=O)[O-])O[C@H](C)[C@@H]4NC(C)=O)O[C@@H]3CO)O[C@@H]2C(=O)[O-])O[C@H](C)[C@@H]1NC(C)=O
- lipid A-core oligosaccharide (E. coli K-12 core type) (MNXM1372373; metacycM:CPD-21359), C162H282N2O89P4, charge -10, SMILES CCCCCCCCCCCCCC(=O)O[C@H](CCCCCCCCCCC)CC(=O)O[C@@H]1[C@@H](NC(=O)C[C@@H](CCCCCCCCCCC)OC(=O)CCCCCCCCCCC)[C@H](OC[C@H]2O[C@H](OP(=O)([O-])[O-])[C@H](NC(=O)C[C@H](O)CCCCCCCCCCC)[C@@H](OC(=O)C[C@H](O)CCCCCCCCCCC)[C@@H]2O)O[C@H](CO[C@]2(C(=O)[O-])C[C@@H](O[C@]3(C(=O)[O-])C[C@@H](O)[C@@H](O)[C@@H]([C@H](O)CO)O3)[C@@H](O[C@H]3O[C@H]([C@@H](O)CO)[C@@H](OP(=O)([O-])[O-])[C@H](O[C@H]4O[C@H]([C@H](O)CO[C@H]5O[C@H]([C@@H](O)CO)[C@@H](O)[C@H](O)[C@@H]5O)[C@@H](OP(=O)([O-])[O-])[C@H](O[C@H]5O[C@H](CO[C@H]6O[C@H](CO)[C@H](O)[C@H](O)[C@H]6O)[C@@H](O)[C@H](O[C@H]6O[C@H](CO)[C@@H](O)[C@H](O)[C@H]6O[C@H]6O[C@H](CO[C@H]7O[C@H]([C@@H](O)CO)[C@@H](O)[C@H](O)[C@@H]7O)[C@@H](O)[C@H](O)[C@H]6O)[C@H]5O)[C@@H]4O)[C@@H]3O)[C@@H]([C@H](O)CO)O2)[C@H]1OP(=O)([O-])[O-]
- di-trans,octa-cis-undecaprenyl diphosphate (MNXM1364683; chebi:58405), C55H89O7P2, charge -3, SMILES CC(C)=CCC/C(C)=C/CC/C(C)=C/CC/C(C)=C\CC/C(C)=C\CC/C(C)=C\CC/C(C)=C\CC/C(C)=C\CC/C(C)=C\CC/C(C)=C\CC/C(C)=C\COP(=O)([O-])OP(=O)([O-])[O-]
- enterobacterial common antigen-core oligosaccharide-lipid A (E. coli K-12 core type) (MNXM31481; metacycM:CPD0-2294), C234H389N11O134P4*, charge -13, SMILES [*]O[C@@H]1[C@@H](O)[C@@H](O[C@H]2[C@H](O)[C@H](NC(C)=O)[C@H](O[C@H]3[C@H](O)[C@@H](NC(C)=O)[C@@H](O[C@@H]4[C@@H](O)[C@@H](O[C@H]5[C@H](O)[C@H](NC(C)=O)[C@H](O[C@H]6[C@H](O)[C@@H](NC(C)=O)[C@@H](O[C@@H]7[C@@H](O)[C@@H](O[C@H]8[C@H](O)[C@H](NC(C)=O)[C@H](O[C@H]9[C@H](O)[C@@H](NC(C)=O)[C@@H](OC[C@H](O)[C@H]%10O[C@H](OC[C@H]%11O[C@H](O[C@H]%12[C@@H](O[C@@H]%13[C@@H](O)[C@@H](O[C@@H]%14[C@H](O)[C@@H](O[C@@H]%15[C@H](O)[C@@H](O[C@H]%16[C@@H]([C@H](O)CO)O[C@@](OC[C@H]%17O[C@@H](OC[C@H]%18O[C@H](OP(=O)([O-])[O-])[C@H](NC(=O)C[C@H](O)CCCCCCCCCCC)[C@@H](OC(=O)C[C@H](O)CCCCCCCCCCC)[C@@H]%18O)[C@H](NC(=O)C[C@@H](CCCCCCCCCCC)OC(=O)CCCCCCCCCCC)[C@@H](OC(=O)C[C@@H](CCCCCCCCCCC)OC(=O)CCCCCCCCCCCCC)[C@@H]%17OP(=O)([O-])[O-])(C(=O)[O-])C[C@H]%16O[C@]%16(C(=O)[O-])C[C@@H](O)[C@@H](O)[C@@H]([C@H](O)CO)O%16)O[C@H]([C@@H](O)CO)[C@H]%15OP(=O)([O-])[O-])O[C@H]([C@H](O)CO[C@H]%15O[C@H]([C@@H](O)CO)[C@@H](O)[C@H](O)[C@@H]%15O)[C@H]%14OP(=O)([O-])[O-])O[C@H](CO[C@H]%14O[C@H](CO)[C@H](O)[C@H](O)[C@H]%14O)[C@H]%13O)O[C@H](CO)[C@@H](O)[C@@H]%12O)[C@H](O)[C@@H](O)[C@@H]%11O)[C@@H](O)[C@@H](O)[C@@H]%10O)O[C@H]9CO)O[C@@H]8C(=O)[O-])O[C@H](C)[C@@H]7NC(C)=O)O[C@@H]6CO)O[C@@H]5C(=O)[O-])O[C@H](C)[C@@H]4NC(C)=O)O[C@@H]3CO)O[C@@H]2C(=O)[O-])O[C@H](C)[C@@H]1NC(C)=O
EC numbers: 2.4.99.26 (O-antigen ligase)

The same reaction in each source database:
- MetaCyc RXN-22510: enterobacterial common antigen + lipid A-core oligosaccharide (E. coli K-12 core type) => enterobacterial common antigen-core oligosaccharide-lipid A (E. coli K-12 core type) + di-trans,octa-cis-undecaprenyl diphosphate + H+
